MNXR203416: reaction in the MetaNetX namespace

Reaction: tetracosanoyl-CoA + 2 H(+) + 2 NADPH = tetracosan-1-ol + 2 NADP(+) + CoA
Mass and charge balanced.

The same reaction in each source database:
- Rhea 81735: tetracosanoyl-CoA + 2 NADPH + 2 H(+) = tetracosan-1-ol + 2 NADP(+) + CoA
